Curated chemical-gene interactions, Comparative Toxicogenomics Database
Organism: Bos taurus

Interactions in context:
- the compound inhibits the reaction [TSHB protein results in increased secretion of Thyroxine] (PMID 20530234)

Compound: perchlorate (MeSH C494474)
